One subsystem of iE2348C_1286, a genome-scale metabolic model of Escherichia coli O127:H6 str. E2348/69: 2 reactions and 4 genes.

1. Penicillin transport via outer membrane porin
   Penicillin G [extracellular space] <-> Penicillin G [periplasm]
   Genes: E2348C_RS01240 or E2348C_RS04900 or E2348C_RS08210 or E2348C_RS12650
   MetaNetX MNXR102484

2. 6 aminopenicillanic acid transport via outer membrane porin
   6 Aminopenicillanic acid [extracellular space] <-> 6 Aminopenicillanic acid [periplasm]
   Genes: E2348C_RS01240 or E2348C_RS04900 or E2348C_RS08210 or E2348C_RS12650
   MetaNetX MNXR95094

Genes: E2348C_RS01240, E2348C_RS04900, E2348C_RS08210, E2348C_RS12650

Subsystem: penicillin breakdown